4-Hydroxyphenyl acetate (cpd19151) in ModelSEED biochemistry

formula C8H8O3, charge 0, mass 152.0; SMILES CC(=O)Oc1ccc(O)cc1; InChIKey HBMCQTHGYMTCOF-UHFFFAOYSA-N

Synonyms: 1,4-Benzenediol, monoacetate; 4-acetoxyphenol; hydroquinone monoacetate

KEGG C13636; MetaCyc CPD-22670; ChEBI 31128

Formed in:
- NADPH + O2 + H+ + 4'-Hydroxyacetophenone => H2O + NADP + 4-Hydroxyphenyl acetate (rxn39780)
- O2 + H+ + 4'-Hydroxyacetophenone + NADH-P-OR-NOP <=> H2O + 4-Hydroxyphenyl acetate + NAD-P-OR-NOP (rxn60115)
Consumed in:
- H2O + 4-Hydroxyphenyl acetate => Acetate + H+ + Quinol (rxn39781)